Pathway figure: Methionine metabolism pathway
Paper: A metabolomic approach to identifying platinum resistance in ovarian cancer. Laila M Poisson, et al. J Ovarian Res. 2015;8:13. PMC4396147, F6
Text mining of the figure suggests these Homo sapiens genes: ACSM3, NR4A1

Caption: Methionine metabolism pathway. A bio-chart of the methionine metabolism pathway and the related pathways of folate, glutathione and polyamine biosynthesis. RED text metabolites represent elevated mean intensity in C200 cells compared to A2780 cells, whereas GREEN text represent reduced intensity. The catalyzing enzymes are texted BROWN. BLUE arrows and text convey the requirement of that pathway metabolite towards the indicated macromolecule synthesis. Abbreviations: DHF: dihydrofolate; THF: tetrahydrofolate; f-THF: formate-THF; m-THF: methylene-THF; SAM: S-adenosylmethionine; SAH: S-adenosylhomocysteine; CH3: methyl group; GSH: glutathione, GSSG: oxidized glutathione.
